Rapgef4 (MGI:MGI:1917723)
GO-CAM causal activity model. Organism: Mus musculus.

Annotated activities:
- Rapgef4 has guanyl-nucleotide exchange factor activity [direct assay: PMID 11056535]
- Rapgef4 acts causally upstream of or within regulation of exocytosis [direct assay: PMID 12401793]
- Rapgef4 acts causally upstream of or within calcium-ion regulated exocytosis [direct assay: PMID 11056535]
- Rapgef4 acts causally upstream of or within adenylate cyclase-activating G protein-coupled receptor signaling pathway [direct assay: PMID 12401793]
- Rapgef4 acts causally upstream of or within adenylate cyclase-modulating G protein-coupled receptor signaling pathway [direct assay: PMID 11056535]
- Rapgef4 acts causally upstream of or within insulin secretion [direct assay: PMID 11598134]
- Rapgef4 has protein binding; input Pclo [physical interaction: PMID 12401793]
- Rapgef4 has protein binding; input Rims2 [physical interaction: PMID 12401793]
Other statements:
- Rapgef4 (located in cytosol) [direct assay: PMID 11056535]